Nonacosan-10-one
KEGG compound C08386
Also called: Ginnone

Properties
- Formula: C29H58O
- Exact mass: 422.4488
- Mol weight: 422.77

Classification
- Lipids > FA  Fatty acyls > FA12 Oxygenated hydrocarbons

Cross-references
- CAS: 504-56-3
- PubChem: 10582
- ChEBI: 7612
- LIPIDMAPS: LMFA12000008
- KNApSAcK: C00001262
- J-GLOBAL: J2.765.969A
